A compound

## Reactions
* 4 Manganese(2+) + 2 Oxygen + 4 H2O <=> 4 this compound + 8 H+ (R11880, EC 1.16.3.3)
* 4 Manganese(3+) + Oxygen + 6 H2O <=> 4 this compound + 12 H+ (R11882, EC 1.16.3.3)

Name of this compound: Mn(IV)O2
KEGG compound C21744
Also called: Manganese dioxide
